Organism: Homo sapiens
Source: TRRUST v2
Content: regulatory links found by sentence-based text mining and checked by hand

Repressed targets (1):
- MEF2C (myocyte enhancer factor 2C): PMID 21261500

Transcription factor: GFI1B (growth factor independent 1B transcriptional repressor)
